# DANCR
Organism: Homo sapiens
Identifier: P0C864
Protein name: Putative uncharacterized protein DANCR

Regulation collected from pathway and interaction resources:
FOXP3 (Forkhead box protein P3) regulates transcription of DANCR [HTRIdb; PMID 20554955]
hsa-miR-103a-3p targets the mRNA of DANCR [miRTarBase; PMID 35466471]
hsa-miR-195-5p targets the mRNA of DANCR [miRTarBase; PMID 34712495]
hsa-miR-216a-3p targets the mRNA of DANCR [miRTarBase; PMID 34164485]
hsa-miR-335 targets the mRNA of DANCR [miRTarBase; PMID 33968662]
hsa-miR-335* targets the mRNA of DANCR [miRTarBase; PMID 33968662]
hsa-miR-33b* targets the mRNA of DANCR [miRTarBase; PMID 31515968]
hsa-miR-489-3p targets the mRNA of DANCR [miRTarBase; PMID 32592199]
hsa-miR-493-5p targets the mRNA of DANCR [miRTarBase; PMID 34055628]